C4BPA: innate immunity interactions
Curated in InnateDB. Organism: Homo sapiens.

Complex of 103 interactors (physical association). anti bait coimmunoprecipitation, peripheral blood, PMID 22278372